Organism: Homo sapiens
Location: Mitochondrion inner membrane; Multi-pass membrane protein
General function: Involved in transporter activity
Specific function: Involved in citrate-H(+)/malate exchange. Important for the bioenergetics of hepatic cells as it provides a carbon source for fatty acid and sterol biosyntheses, and NAD+ for the glycolytic pathway
Domains: Mito_carr (PF00153)

Associated metabolites
NAD

Gene Ontology
Component: membrane; organelle membrane; organelle inner membrane; mitochondrial inner membrane; cell part
Function: binding; transporter activity
Process: transmembrane transport; transport; establishment of localization

References
PMID 14702039, PMID 15489334, PMID 19608861, PMID 8666394, PMID 8660975

Protein: Tricarboxylate transport protein, mitochondrial (gene SLC25A1, UniProt P53007, HMDBP01599, locus 22q11.21); also called CTP, Citrate transport protein, Solute carrier family 25 member 1, Tricarboxylate carrier protein